MNXR177277: RXN-8682.c

Reaction: (+)-pinoresinol = (-)-pinoresinol
Mass and charge balanced.
Compounds:
- (+)-pinoresinol (MNXM5999; chebi:40), C20H22O6, charge 0, SMILES COC1=C(O)C=CC([C@H]2OC[C@H]3[C@@H]2CO[C@@H]3C2=CC(OC)=C(O)C=C2)=C1
- (-)-pinoresinol (MNXM9365; chebi:67245), C20H22O6, charge 0, SMILES COC1=CC([C@@H]2OC[C@@H]3[C@H]2CO[C@H]3C2=CC(OC)=C(O)C=C2)=CC=C1O

The same reaction in each source database:
- ModelSEED rxn25067 (RXN-8682.c): (+)-Pinoresinol = Pinoresinol
